MNXR203187: reaction in the MetaNetX namespace

Reaction: 2-methylbenzyl alcohol (MNXM5475) + O2 (MNXM735438) = 2-methylbenzaldehyde (MNXM6361) + H2O2 (MNXM732620)
Mass and charge balanced.
Compounds:
- 2-methylbenzyl alcohol (MNXM5475; chebi:27724), C8H10O, charge 0, SMILES CC1=C(CO)C=CC=C1
- O2 (MNXM735438; chebi:15379), O2, charge 0, SMILES O=O
- 2-methylbenzaldehyde (MNXM6361; chebi:27434), C8H8O, charge 0, SMILES CC1=CC=CC=C1C=O
- H2O2 (MNXM732620; chebi:16240), H2O2, charge 0, SMILES [H]OO[H]

The same reaction in each source database:
- Rhea 80443: 2-methylbenzyl alcohol + O2 = 2-methylbenzaldehyde + H2O2
